EC 6.1.3.1: olefin beta-lactone synthetase (BRENDA)
MetaCyc pathways: cis-alkene biosynthesis; hentriaconta-3,6,9,12,15,19,22,25,28-nonaene biosynthesis

Protein:
- Stenotrophomonas maltophilia, Xanthomonas campestris [Christenson 2017, Kancharla 2016]
- A0A091B3V8; Arenimonas malthae [Christenson 2017]
- A0A0A2WK72; Lysobacter dokdonensis [Christenson 2017]
- Mlut_13240 (C5CCL7); Micrococcus luteus, Micrococcus luteus ATCC4698 [Christenson 2017]
- oleC (Q8EG64); Shewanella oneidensis, Shewanella oneidensis MR-1 / ATCC 700550 [Sukovich 2010]

Natural substrates and products:
- ATP + (2R)-2-[(1R)-1-hydroxydecyl]decanoic acid -> AMP + diphosphate + trans-3-octyl-4-nonyloxetan-2-one; Stenotrophomonas maltophilia, Xanthomonas campestris, Arenimonas malthae, Lysobacter dokdonensis, Micrococcus luteus, Micrococcus luteus ATCC4698 [Christenson 2017]
- ATP + (2S)-2-[(1R)-1-hydroxydecyl]decanoic acid -> AMP + diphosphate + cis-3-octyl-4-nonyloxetan-2-one; Stenotrophomonas maltophilia, Xanthomonas campestris, Arenimonas malthae, Lysobacter dokdonensis, Micrococcus luteus, Micrococcus luteus ATCC4698 [Christenson 2017]

Substrates and products:
- OleC proteins produce thermally labile beta-lactones from beta-hydroxy acids in an ATP-dependent reaction. MgATP is likely required to activate the hydroxyl or carboxyl group and promote beta-lactone ring formation. All four beta-hydroxy acid isomers are utilized by OleC; Stenotrophomonas maltophilia, Xanthomonas campestris, Arenimonas malthae, Lysobacter dokdonensis, Micrococcus luteus, Micrococcus luteus ATCC4698 [Christenson 2017]
- ATP + (2R,3R)-2-hexyl-3-hydroxydecanoic acid -> AMP + diphosphate + (3R,4R)-3-hexyl-4-heptyloxetan-2-one; Stenotrophomonas maltophilia [Kancharla 2016]
- ATP + (2R,3S)-2-hexyl-3-hydroxydecanoic acid -> AMP + diphosphate + (3R,4S)-3-hexyl-4-heptyloxetan-2-one; Stenotrophomonas maltophilia [Kancharla 2016]
- ATP + (2S,3R)-2-hexyl-3-hydroxydecanoic acid -> AMP + diphosphate + (3S,4R)-3-hexyl-4-heptyloxetan-2-one; Stenotrophomonas maltophilia [Kancharla 2016]
- ATP + (2S,3S)-2-hexyl-3-hydroxydecanoic acid -> AMP + diphosphate + (3S,4S)-3-hexyl-4-heptyloxetan-2-one; Stenotrophomonas maltophilia [Kancharla 2016]

KM:
- 0.00514 mM for (2S,3R)-2-hexyl-3-hydroxydecanoic acid (pH 7.5, 25°C); Stenotrophomonas maltophilia [Kancharla 2016]
- 0.00712 mM for (2R,3R)-2-hexyl-3-hydroxydecanoic acid (pH 7.5, 25°C); Stenotrophomonas maltophilia [Kancharla 2016]
- 0.008 mM for (2R,3S)-2-hexyl-3-hydroxydecanoic acid (pH 7.5, 25°C); Stenotrophomonas maltophilia [Kancharla 2016]
- 0.0088 mM for (2S,3S)-2-hexyl-3-hydroxydecanoic acid (pH 7.5, 25°C); Stenotrophomonas maltophilia [Kancharla 2016]

kcat:
- 0.006 s-1 for (2S,3R)-2-hexyl-3-hydroxydecanoic acid (pH 7.5, 25°C); Stenotrophomonas maltophilia [Kancharla 2016]
- 0.01 s-1 for (2R,3R)-2-hexyl-3-hydroxydecanoic acid (pH 7.5, 25°C); Stenotrophomonas maltophilia [Kancharla 2016]
- 0.0245 s-1 for (2R,3S)-2-hexyl-3-hydroxydecanoic acid (pH 7.5, 25°C); Stenotrophomonas maltophilia [Kancharla 2016]
- 0.0301 s-1 for (2S,3S)-2-hexyl-3-hydroxydecanoic acid (pH 7.5, 25°C); Stenotrophomonas maltophilia [Kancharla 2016]

kcat/KM:
- 1.33 mM-1 s-1 for (2S,3R)-2-hexyl-3-hydroxydecanoic acid (pH 7.5, 25°C); Stenotrophomonas maltophilia [Kancharla 2016]
- 1.5 mM-1 s-1 for (2R,3R)-2-hexyl-3-hydroxydecanoic acid (pH 7.5, 25°C); Stenotrophomonas maltophilia [Kancharla 2016]
- 3.12 mM-1 s-1 for (2R,3S)-2-hexyl-3-hydroxydecanoic acid (pH 7.5, 25°C); Stenotrophomonas maltophilia [Kancharla 2016]
- 3.5 mM-1 s-1 for (2S,3S)-2-hexyl-3-hydroxydecanoic acid (pH 7.5, 25°C); Stenotrophomonas maltophilia [Kancharla 2016]

Function:
- physiological function (deletion of the entire oleABCD gene cluster leads to the complete absence of nonpolar extractable products. The oleABCD deletion strain shows a significantly longer lag phase than the wild-type strain when shifted to a lower temperature.Deletion of the oleC gene alone generates a strain that lacks 3,6,9,12,15,19,22,25,28-hentriacontanonaene but produces a structurally analogous ketone); Shewanella oneidensis [Sukovich 2010]
- physiological function (enzyme reacts with syn- and anti-beta-hydroxy acid substrates to yield cis- and trans-beta-lactones, respectively); Stenotrophomonas maltophilia, Xanthomonas campestris, Arenimonas malthae, Lysobacter dokdonensis, Micrococcus luteus [Christenson 2017]
- physiological function (the final step in the bacterial pathway of olefin biosynthesis is an OleC-catalyzed ATP-dependent decarboxylative dehydration to form the corresponding Z olefins. Higher kcat/Km values are seen for substrates with longer alkyl chains. All four stereoisomers of 2-hexyl-3-hydroxydecanoic acid are substrates, and the final product, after decarboxylation, in each case is (Z)-pentadec-7-ene); Stenotrophomonas maltophilia [Kancharla 2016]

Cloning:
- expression in Escherichia coli; Stenotrophomonas maltophilia [Kancharla 2016]

Names used:
- oleC; Stenotrophomonas maltophilia, Xanthomonas campestris, Arenimonas malthae, Lysobacter dokdonensis, Micrococcus luteus [Christenson 2017, Kancharla 2016]

References:
[Sukovich 2010] Sukovich, D.J.; Seffernick, J.L.; Richman, J.E.; Hunt, K.A.; Gralnick, J.A.; Wackett, L.P. Structure, function, and insights into the biosynthesis of a head-to-head hydrocarbon in Shewanella oneidensis strain MR-1 (2010), Appl. Environ. Microbiol., 76, 3842-3849 .
[Christenson 2017] Christenson, J.K.; Richman, J.E.; Jensen, M.R.; Neufeld, J.Y.; Wilmot, C.M.; Wackett, L.P.; Biochemistry 56, 348-351 (2017) beta-Lactone synthetase found in the olefin biosynthesis pathway
[Kancharla 2016] Kancharla, P.; Bonnett, S.A.; Reynolds, K.A. Stenotrophomonas maltophilia OleC-catalyzed ATP-dependent formation of long-chain Z-olefins from 2-alkyl-3-hydroxyalkanoic acids (2016), ChemBioChem, 17, 1426-1429 .